L-Aromatic amino-acid decarboxylase
Class: enzyme
Family: Catecholamine turnover; Decarboxylases
Genes: human DDC; mouse Ddc; rat Ddc

Ligands:
Approved drug: L-α-methyldopa (inhibitor, inhibition, selective; human)
Approved drug: benserazide (inhibitor, inhibition, selective; human; PMID 22384042)
Approved drug: carbidopa (inhibitor, inhibition, selective; human)
3-hydroxybenzylhydrazine (inhibitor, inhibition, selective; human)